Pathway figure: Research Progress of Small Plant Peptides on the Regulation of Plant Growth, Development, and Abiotic Stress
Paper: Research Progress of Small Plant Peptides on the Regulation of Plant Growth, Development, and Abiotic Stress. Guocheng Ren, et al. Int J Mol Sci. 2024 Apr;25(7):4114. PMC11012589, F1
Possible Homo sapiens genes, matched automatically to the figure's text: BAK1, BIN2

Caption: The function of small plant peptide in regulating growth and development. Small plant peptides exert different effects in various parts of the plant, including roots, stems, leaves, and flowers. In root regulation, both CLE and CEP can be transported from the roots to the stem, acting on mir2111. CLE has an inhibitory effect on root nodules, while CEP promotes the formation of plant root nodules. TDIF positively regulates lateral root development by promoting the phosphorylation of ARF receptors. Additionally, the peptides OsPEP1 and RALF34 have promoting effects on lateral root development in rice and in Arabidopsis, respectively. SCOOP stimulates root growth by interacting with MIK2, leading to the formation of a co-receptor complex with BAK1. In leaf regulation, CLE14 delays leaf senescence by inhibiting the expression of genes related to reactive oxygen species (ROS) synthesis, while CLE42 slows down leaf senescence by closing the ethylene synthesis pathway. Regarding flower organ regulation, IDA inhibits the abscission of flower organs by acting on the receptor HAE/HSL2. The arrow and T-line without arrowheads respectively represent positive and negative regulation in the signaling pathway. Solid lines indicate direct regulation, while dashed lines indicate the presence of multiple steps or unknown components. Cross mark represents suppression.
